XL147
Type: chemical
Organism: Homo sapiens
Identifier: CHEBI:71957

Targets:
XL147 (chemical) down-regulates PI3K (complex) by chemical inhibition. Other
XL147 (chemical) down-regulates PIK3CA by chemical inhibition. Other